RIG-I/MAVS signaling pathway
The Many Roles of Ubiquitin in NF-κB Signaling. Gilles Courtois, et al. Biomedicines. 2018 Jun;6(2):43. PMC6027159, F10

RIG-I/MAVS signaling pathway. Components and mechanisms ensuring signal transduction in this pathway are depicted, with black arrows indicating ubiquitination processes. K63-linked polyubiquitination is indicated with green hexagons. Components shown to be (formally or putatively (question mark)) required in this pathway but whose exact relationship is not defined are shown connected by broken lines. Red filaments represent activating double strand RNA. Activation occurs at the surface of the mitochondria. E3 ligases TRIM4 and MEX3C may also participate in RIG-I activating ubiquitination. See text for details.

Text mining of the figure suggests these Homo sapiens genes: TRIM25, TAB1, TAB2, TAB3, MAVS, TRIM31, TRAF5, TRAF2, TRAF6, SHARPIN
